serinol phosphate (cpd23322) in ModelSEED biochemistry

formula C3H9NO5P, charge -1, mass 171.0; SMILES [NH3+]C(CO)COP(=O)([O-])[O-]; InChIKey WDWYJNPKBKWDBL-UHFFFAOYSA-M

MetaCyc CPD-12266

Formed in:
- L-Alanine + Glycerone-phosphate <=> Pyruvate + serinol phosphate (rxn21621, EC 2.6.1.-, 2.6.1.M7)
Consumed in:
- H2O + serinol phosphate => Phosphate + 2-amino-1,3-propanediol (rxn21622, EC 3.1.3.-)